# Ski-like protein
KEGG ortholog K18499
Symbol: SKIL

[Pathways]
  TGF-beta signaling pathway (map04350)
  Signaling pathways regulating pluripotency of stem cells (map04550)

[Genes in model organisms]
  Homo sapiens (human): SKIL
  Mus musculus (house mouse): Skil
  Rattus norvegicus (rat): Skil
  Danio rerio (zebrafish): skila, skilb

[Cross-references]
  GO: 0046332

[References]
  Tecalco-Cruz AC et al. Transforming growth factor-beta/SMAD Target gene SKIL is negatively regulated by the transcriptional cofactor complex SNON-SMAD4. J Biol Chem 287:26764-76 (2012) doi:10.1074/jbc.M112.386599
